Relations of Homo sapiens TSPEAR in Comparative Toxicogenomics Database, through Pathway Commons

TSPEAR is affected by 2,3,7,8-tetrachlorodibenzodioxine [PMID 22903824]; Aflatoxin B2 alpha [PMID 30157460]; Indeno[1,2,3-cd]pyrene [PMID 32251684]; aflatoxin B1 [PMID 22100608, 27153756, 30157460]; benzo[a]pyrene [PMID 27901495, 30157460]; benzo[e]pyrene [PMID 30157460]; bis(2-ethylhexyl) phthalate [PMID 31163220]; bisphenol A [PMID 31601247]; copper(II) sulfate [PMID 19549813]; cyclosporin A [PMID 27989131]; diazinon [PMID 22964155]; ethylparaben [PMID 37690743]; methapyrilene [PMID 30157460]; paracetamol [PMID 29067470]; pesticide [PMID 30248838]; picene [PMID 32251684]; sodium arsenite [PMID 29301061]; urethane [PMID 28818685].